MNXR134481: 17alpha,21-Dihydroxypregnenolone:oxygen oxidoreductase

Reaction: H(+) (MNXM1) + 17alpha,21-dihydroxypregnenolone (MNXM3796) + O2 (MNXM735438) + NADPH (MNXM738702) = 11beta,17alpha,21-trihydroxypregnenolone (MNXM33191) + NADP(+) (MNXM5) + H2O (WATER)
Mass and charge balanced.
Compounds:
- H(+) (MNXM1; mnx:PROTON), H, charge 1, SMILES [H+]
- 17alpha,21-dihydroxypregnenolone (MNXM3796; chebi:27832), C21H32O4, charge 0, SMILES C[C@]12CC[C@H](O)CC1=CC[C@@H]1[C@@H]2CC[C@@]2(C)[C@H]1CC[C@]2(O)C(=O)CO
- O2 (MNXM735438; chebi:15379), O2, charge 0, SMILES O=O
- NADPH (MNXM738702; chebi:57783), C21H26N7O17P3, charge -4, SMILES NC(=O)C1=CN([C@@H]2O[C@H](COP(=O)([O-])OP(=O)([O-])OC[C@H]3O[C@@H](N4C=NC5=C4N=CN=C5N)[C@H](OP(=O)([O-])[O-])[C@@H]3O)[C@@H](O)[C@H]2O)C=CC1
- 11beta,17alpha,21-trihydroxypregnenolone (MNXM33191; chebi:27783), C21H32O5, charge 0, SMILES C[C@]12CC[C@H](O)CC1=CC[C@@H]1[C@@H]2[C@@H](O)C[C@@]2(C)[C@H]1CC[C@]2(O)C(=O)CO
- NADP(+) (MNXM5; chebi:58349), C21H25N7O17P3, charge -3, SMILES NC(=O)C1=CC=C[N+]([C@@H]2O[C@H](COP(=O)([O-])OP(=O)([O-])OC[C@H]3O[C@@H](N4C=NC5=C4N=CN=C5N)[C@H](OP(=O)([O-])[O-])[C@@H]3O)[C@@H](O)[C@H]2O)=C1
- H2O (WATER; mnx:WATER), H2O, charge 0, SMILES [H]O[H]
EC numbers: 1.14.15.4 (steroid 11beta-monooxygenase)

The same reaction in each source database:
- ModelSEED rxn03318 (17alpha,21-Dihydroxypregnenolone:oxygen oxidoreductase; (11-hydroxylating)): NADPH + O2 + H+ + 17alpha,21-Dihydroxypregnenolone = H2O + NADP + 11beta,17alpha,21-Trihydroxypregnenolone
